Category: Ear
Organism: Homo sapiens
Source: UniProt tissue, tissue

Members (5):
- CEMIP, CLDN14, OTOS, PAX2, SLC30A6